Beta-alanine biosynthesis in Danio rerio (Zebrafish) (Brachydanio rerio)

Class: Amino-acid biosynthesis

Member: Dihydropyrimidine dehydrogenase [NADP(+)], gene dpyd, UniProt Q6NYG8, EC 1.3.1.2
  uracil + NADPH + H(+) => 5,6-dihydrouracil + NADP(+) [RHEA:18093]
  thymine + NADPH + H(+) => 5,6-dihydrothymine + NADP(+) [RHEA:58284]
  Cofactors: FAD, FMN, [4Fe-4S] cluster
  Location: Cytoplasm, cytosol
  Evidence for the pathway: by similarity
